Gdf5 (MGI:MGI:95688)
Organism: Mus musculus
Type: Gene Ontology causal activity model

Annotated activities:
- Gdf5 acts causally upstream of or within cell surface receptor protein serine/threonine kinase signaling pathway [genetic interaction: PMID 18363966]
- Gdf5 acts causally upstream of or within regulation of multicellular organism growth [mutant phenotype: PMID 17085896]
- Gdf5 acts causally upstream of or within forelimb morphogenesis [mutant phenotype: PMID 8145850]
- Gdf5 acts causally upstream of or within negative regulation of mesenchymal cell apoptotic process [mutant phenotype: PMID 15542031]
- Gdf5 acts causally upstream of or within hindlimb morphogenesis [mutant phenotype: PMID 8145850]
- Gdf5 acts causally upstream of or within positive regulation of chondrocyte differentiation [direct assay, genetic interaction: PMID 18363966, PMID 9885252]
- Gdf5 acts causally upstream of or within embryonic limb morphogenesis [mutant phenotype: PMID 15542031]
- Gdf5 has protein binding; input Chrdl2 [physical interaction: PMID 14660436]
- Gdf5 has protein binding; input Htra1 [physical interaction: PMID 14973287]